CD226: pathway-derived functional interactions
Reactome functional interaction network. Organism: Homo sapiens.

CD226 is functionally linked, without direction, to [same complex, shared input] NECTIN2, PVR.